Candidate Homo sapiens genes, from OCR of the figure and alias matching: GAS5, TBK1, IRF3
Candidate Mus musculus genes, from OCR of the figure and alias matching: Gas5, smc, Tbk1, Irf3

Caption: The mechanism graph of the regulatory network and function of GAS5 in AAA. GAS5 can mediate EZH2 transcription in a negative manner to activate the RIG-I signaling pathway, and then boost the apoptosis of SMCs, thus leading to the occurrence of AAA
Paper: Knockdown of long noncoding RNA GAS5 reduces vascular smooth muscle cell apoptosis by inactivating EZH2-mediated RIG-I signaling pathway in abdominal aortic aneurysm. Tianming Le, et al. J Transl Med. 2021;19:466. PMC8594130, F6
Pathway figure: Knockdown of long noncoding RNA GAS5 reduces vascular smooth muscle cell apoptosis by inactivating EZH2-mediated RIG-I signaling pathway in abdominal aortic aneurysm
